Azepines
Canis lupus familiaris, Comparative Toxicogenomics Database, MeSH D001381

Interactions in context:
- Azepines analog binds to and results in decreased activity of DRD2 protein (PMID 12593651)
